PPIAP72 (Homo sapiens): relations recorded in Comparative Toxicogenomics Database

PPIAP72 is affected by aristolochic acid A [PMID 33212167].